TNFR2-triggered, necrostatin-1-sensitive TNFR1 signaling
TNFR2 unlocks a RIPK1 kinase activity-dependent mode of proinflammatory TNFR1 signaling. Daniela Siegmund, et al. Cell Death Dis. 2018 Sep;9(9):921. PMC6134143, F5

We previously showed in caspase-inhibited macrophages that exclusive stimulation of TNFR2 results in depletion of TRAF-cIAP1/2 complexes (1), activation of the alternative NFκB pathway (2) and necroptosis (8). In this study, we show that TNFR2 in caspase-inhibited (5) macrophages in addition upregulates A20, TRAF1, IL-6, and IL-1β (6, 9) via TNF induction (2), and subsequent TNFR1 stimulation (3). Notably, although RIPK1 kinase activation is required for upregulation of all four targets (4), there are different requirements of the necroptotic signaling components RIPK3 and MLKL. Although A20 and TRAF1 are upregulated in the absence of RIPK3, MLKL and necroptosis (6), induction of IL-6 and IL-1β (9) is linked to necroptosis (8)

Candidate Homo sapiens genes, from OCR of the figure and alias matching: TNF, TRAF2, RIPK1, CASP8, RIPK3, MLKL, IL1B, TRAF1
Candidate Mus musculus genes, from OCR of the figure and alias matching: Tnf, Traf2, Ripk1, Casp8, Ripk3, Mlkl, Traf1
